A KEGG ortholog group

Functional classification:
- KEGG Orthology (KO) > Brite Hierarchies > Protein families: signaling and cellular processes > Transporters
- Transporters > Other transporters > Pores ion channels

This ortholog is gasdermin-B.
KEGG ortholog K22142
Symbol: GSDMB

Genes in model organisms:
- Homo sapiens (human): GSDMB

Cross-references:
- TC: 1.C.123.1.3

References:
- Hergueta-Redondo M et al. Gasdermin-B promotes invasion and metastasis in breast cancer cells. PLoS One 9:e90099 (2014) doi:10.1371/journal.pone.0090099
